ovalbumin-alum
Mus musculus, Comparative Toxicogenomics Database, MeSH C446402

Ovalbumin-alum results in increased expression of mRNA:
- Ccl11, Ccl3, Cxcl2, Il10, Il13, Il33, Il5, Muc5ac, Muc5b (PMID 29540228)
- Hif1a, Hk2, Ldha, Nos2, Slc2a1 (PMID 37105513)
- Il17a, Il4 (PMID 27884791)

Ovalbumin-alum results in decreased expression of:
- Mir10b, MIR133A, Mir133b, Mir149, Mir150, MIR1A, Mir299a, Mir378a, Mir381, Mir494, Mir495, Mir541, Mir7b, Mir874 (PMID 36508822)

Ovalbumin-alum results in increased expression of protein:
- Cxcl1, Fn1, Hmgb1, Il10, Il4, Smad2, Tgfb1, Tlr2 (PMID 29540228)
- Hif1a, Ldha, Nos2 (PMID 37105513)

Ovalbumin-alum results in increased expression of:
- Mir144, Mir15b, Mir21b, Mir21c, Mir467a-1, Mir467d, Mir6412 (PMID 36508822)

Ovalbumin-alum results in increased secretion of protein:
- Cxcl15, Il10, Il1b, Il4, Il6, Tnf (PMID 37105513)

Ovalbumin-alum results in increased expression of protein modified form:
- Smad2, Smad3, Stat3 (PMID 29540228)

Ovalbumin-alum results in decreased expression of mRNA:
- Foxp3, Ifng (PMID 27884791)

Interactions in context:
- Particulate Matter promotes the reaction [ovalbumin-alum results in increased expression of CCL11 mRNA] (PMID 29540228)
- Particulate Matter promotes the reaction [ovalbumin-alum results in increased expression of CCL3 mRNA] (PMID 29540228)
- [Particulate Matter results in increased susceptibility to ovalbumin-alum] which results in increased expression of CXCL1 mRNA (PMID 29540228)
- Formaldehyde promotes the reaction [ovalbumin-alum results in increased secretion of CXCL15 protein] (PMID 37105513)
- Particulate Matter promotes the reaction [ovalbumin-alum results in increased expression of CXCL2 mRNA] (PMID 29540228)
- 2-(2-amino-3-methoxyphenyl)-4H-1-benzopyran-4-one inhibits the reaction [Particulate Matter promotes the reaction [[ovalbumin-alum co-treated with Ovalbumin] results in increased expression of DNMT1 protein]] (PMID 30481581)
- Decitabine inhibits the reaction [Particulate Matter promotes the reaction [[ovalbumin-alum co-treated with Ovalbumin] results in increased expression of DNMT1 protein]] (PMID 30481581)
- [ovalbumin-alum co-treated with Ovalbumin] promotes the reaction [Particulate Matter results in increased expression of DNMT1 protein] (PMID 30481581)
- [ovalbumin-alum co-treated with Ovalbumin] results in increased expression of DNMT1 protein (PMID 30481581)
- Particulate Matter promotes the reaction [[ovalbumin-alum co-treated with Ovalbumin] results in increased expression of DNMT1 protein] (PMID 30481581)
- 2-(2-amino-3-methoxyphenyl)-4H-1-benzopyran-4-one inhibits the reaction [Particulate Matter promotes the reaction [[ovalbumin-alum co-treated with Ovalbumin] results in increased expression of DNMT3A protein]] (PMID 30481581)
- Decitabine inhibits the reaction [Particulate Matter promotes the reaction [[ovalbumin-alum co-treated with Ovalbumin] results in increased expression of DNMT3A protein]] (PMID 30481581)
- [ovalbumin-alum co-treated with Ovalbumin] promotes the reaction [Particulate Matter results in increased expression of DNMT3A protein] (PMID 30481581)
- [ovalbumin-alum co-treated with Ovalbumin] results in increased expression of DNMT3A protein (PMID 30481581)
- Particulate Matter promotes the reaction [[ovalbumin-alum co-treated with Ovalbumin] results in increased expression of DNMT3A protein] (PMID 30481581)
- 2-(2-amino-3-methoxyphenyl)-4H-1-benzopyran-4-one inhibits the reaction [Particulate Matter promotes the reaction [[ovalbumin-alum co-treated with Ovalbumin] results in increased expression of DNMT3B protein]] (PMID 30481581)
- Decitabine inhibits the reaction [Particulate Matter promotes the reaction [[ovalbumin-alum co-treated with Ovalbumin] results in increased expression of DNMT3B protein]] (PMID 30481581)
- [ovalbumin-alum co-treated with Ovalbumin] promotes the reaction [Particulate Matter results in increased expression of DNMT3B protein] (PMID 30481581)
- [ovalbumin-alum co-treated with Ovalbumin] results in increased expression of DNMT3B protein (PMID 30481581)
- Particulate Matter promotes the reaction [[ovalbumin-alum co-treated with Ovalbumin] results in increased expression of DNMT3B protein] (PMID 30481581)
- Plant Extracts inhibits the reaction [ovalbumin-alum results in decreased expression of FOXP3 mRNA] (PMID 27884791)
- 3-(5'-hydroxymethyl-2'-furyl)-1-benzylindazole inhibits the reaction [Formaldehyde promotes the reaction [ovalbumin-alum results in increased expression of HIF1A mRNA]] (PMID 37105513)
- 3-(5'-hydroxymethyl-2'-furyl)-1-benzylindazole inhibits the reaction [Formaldehyde promotes the reaction [ovalbumin-alum results in increased expression of HIF1A protein]] (PMID 37105513)
- Formaldehyde promotes the reaction [ovalbumin-alum results in increased expression of HIF1A mRNA] (PMID 37105513)
- Formaldehyde promotes the reaction [ovalbumin-alum results in increased expression of HIF1A protein] (PMID 37105513)
- 3-(5'-hydroxymethyl-2'-furyl)-1-benzylindazole inhibits the reaction [Formaldehyde promotes the reaction [ovalbumin-alum results in increased expression of HK2 mRNA]] (PMID 37105513)
- Formaldehyde promotes the reaction [ovalbumin-alum results in increased expression of HK2 mRNA] (PMID 37105513)
- Particulate Matter promotes the reaction [ovalbumin-alum results in increased expression of HMGB1 protein] (PMID 29540228)
- [ovalbumin-alum co-treated with Ovalbumin] results in increased methylation of IFNG promoter (PMID 30481581)
- Particulate Matter promotes the reaction [[ovalbumin-alum co-treated with Ovalbumin] results in increased methylation of IFNG promoter] (PMID 30481581)
- Plant Extracts inhibits the reaction [ovalbumin-alum results in decreased expression of IFNG mRNA] (PMID 27884791)
- Formaldehyde promotes the reaction [ovalbumin-alum results in increased secretion of IL10 protein] (PMID 37105513)
- Particulate Matter promotes the reaction [ovalbumin-alum results in increased expression of IL10 mRNA] (PMID 29540228)
- Particulate Matter promotes the reaction [ovalbumin-alum results in increased expression of IL10 protein] (PMID 29540228)
- Particulate Matter promotes the reaction [ovalbumin-alum results in increased expression of IL13 mRNA] (PMID 29540228)
- [Particulate Matter results in increased susceptibility to ovalbumin-alum] which results in increased expression of IL13 protein (PMID 29540228)
- Plant Extracts inhibits the reaction [ovalbumin-alum results in increased expression of IL17A mRNA] (PMID 27884791)
- Formaldehyde promotes the reaction [ovalbumin-alum results in increased secretion of IL1B protein] (PMID 37105513)
- geraniol inhibits the reaction [ovalbumin-alum results in increased expression of and results in increased secretion of IL1B protein] (PMID 30254419)
- ovalbumin-alum results in increased expression of and results in increased secretion of IL1B protein (PMID 30254419, 37105513)
- Particulate Matter promotes the reaction [ovalbumin-alum results in increased expression of IL33 mRNA] (PMID 29540228)
- Dexamethasone inhibits the reaction [ovalbumin-alum results in increased expression of IL4 mRNA] (PMID 27884791)
- Particulate Matter promotes the reaction [ovalbumin-alum results in increased expression of IL4 mRNA] (PMID 29540228)
- Particulate Matter promotes the reaction [ovalbumin-alum results in increased expression of IL4 protein] (PMID 29540228)
- Particulate Matter promotes the reaction [ovalbumin-alum results in increased expression of IL5 mRNA] (PMID 29540228)
- [Particulate Matter results in increased susceptibility to ovalbumin-alum] which results in increased expression of IL5 protein (PMID 29540228)
- Formaldehyde promotes the reaction [ovalbumin-alum results in increased secretion of IL6 protein] (PMID 37105513)
- [Particulate Matter results in increased susceptibility to ovalbumin-alum] which results in increased expression of IL6 protein (PMID 29540228)
- 3-(5'-hydroxymethyl-2'-furyl)-1-benzylindazole inhibits the reaction [Formaldehyde promotes the reaction [ovalbumin-alum results in increased expression of LDHA mRNA]] (PMID 37105513)
- 3-(5'-hydroxymethyl-2'-furyl)-1-benzylindazole inhibits the reaction [Formaldehyde promotes the reaction [ovalbumin-alum results in increased expression of LDHA protein]] (PMID 37105513)
- Formaldehyde promotes the reaction [ovalbumin-alum results in increased expression of LDHA mRNA] (PMID 37105513)
- Formaldehyde promotes the reaction [ovalbumin-alum results in increased expression of LDHA protein] (PMID 37105513)
- 2-(2-amino-3-methoxyphenyl)-4H-1-benzopyran-4-one inhibits the reaction [[Particulate Matter results in increased susceptibility to [ovalbumin-alum co-treated with Ovalbumin]] which results in increased phosphorylation of MAPK1 protein] (PMID 30481581)
- [Particulate Matter results in increased susceptibility to [ovalbumin-alum co-treated with Ovalbumin]] which results in increased phosphorylation of MAPK1 protein (PMID 30481581)
- 2-(2-amino-3-methoxyphenyl)-4H-1-benzopyran-4-one inhibits the reaction [[Particulate Matter results in increased susceptibility to [ovalbumin-alum co-treated with Ovalbumin]] which results in increased phosphorylation of MAPK3 protein] (PMID 30481581)
- [Particulate Matter results in increased susceptibility to [ovalbumin-alum co-treated with Ovalbumin]] which results in increased phosphorylation of MAPK3 protein (PMID 30481581)
- [ovalbumin-alum co-treated with Diethylhexyl Phthalate] results in decreased expression of MIR1195 (PMID 36508822)
- [ovalbumin-alum co-treated with Diethylhexyl Phthalate] results in decreased expression of MIR130B (PMID 36508822)
- [ovalbumin-alum co-treated with Diethylhexyl Phthalate] results in decreased expression of MIR133A (PMID 36508822)
- [ovalbumin-alum co-treated with Diethylhexyl Phthalate] results in decreased expression of MIR144 (PMID 36508822)
- [ovalbumin-alum co-treated with Diethylhexyl Phthalate] results in decreased expression of MIR146B (PMID 36508822)
- [ovalbumin-alum co-treated with Diethylhexyl Phthalate] results in increased expression of MIR146B (PMID 36508822)
- [ovalbumin-alum co-treated with Diethylhexyl Phthalate] results in decreased expression of MIR150 (PMID 36508822)
- [ovalbumin-alum co-treated with Diethylhexyl Phthalate] results in decreased expression of MIR193A (PMID 36508822)
- [ovalbumin-alum co-treated with Diethylhexyl Phthalate] results in decreased expression of MIR2137 (PMID 36508822)
- [ovalbumin-alum co-treated with Diethylhexyl Phthalate] results in decreased expression of MIR296 (PMID 36508822)
- [ovalbumin-alum co-treated with Diethylhexyl Phthalate] results in decreased expression of MIR3473E (PMID 36508822)
- [ovalbumin-alum co-treated with Diethylhexyl Phthalate] results in decreased expression of MIR3968 (PMID 36508822)
- [ovalbumin-alum co-treated with Diethylhexyl Phthalate] results in increased expression of MIR448 (PMID 36508822)
- [ovalbumin-alum co-treated with Diethylhexyl Phthalate] results in decreased expression of MIR467A-1 (PMID 36508822)
- [ovalbumin-alum co-treated with Diethylhexyl Phthalate] results in decreased expression of MIR467D (PMID 36508822)
- [ovalbumin-alum co-treated with Diethylhexyl Phthalate] results in increased expression of MIR494 (PMID 36508822)
- [ovalbumin-alum co-treated with Diethylhexyl Phthalate] results in decreased expression of MIR6238 (PMID 36508822)
- [ovalbumin-alum co-treated with Diethylhexyl Phthalate] results in decreased expression of MIR6538 (PMID 36508822)
- [ovalbumin-alum co-treated with Diethylhexyl Phthalate] results in decreased expression of MIR690 (PMID 36508822)
- [ovalbumin-alum co-treated with Diethylhexyl Phthalate] results in decreased expression of MIR708 (PMID 36508822)
- [ovalbumin-alum co-treated with Diethylhexyl Phthalate] results in increased expression of MIR7B (PMID 36508822)
- [ovalbumin-alum co-treated with Diethylhexyl Phthalate] results in increased expression of MIR874 (PMID 36508822)
- [ovalbumin-alum co-treated with Diethylhexyl Phthalate] results in increased expression of MIR92B (PMID 36508822)
- 3-(5'-hydroxymethyl-2'-furyl)-1-benzylindazole inhibits the reaction [Formaldehyde promotes the reaction [ovalbumin-alum results in increased expression of NOS2 mRNA]] (PMID 37105513)
- 3-(5'-hydroxymethyl-2'-furyl)-1-benzylindazole inhibits the reaction [Formaldehyde promotes the reaction [ovalbumin-alum results in increased expression of NOS2 protein]] (PMID 37105513)
- Formaldehyde promotes the reaction [ovalbumin-alum results in increased expression of NOS2 mRNA] (PMID 37105513)
- Formaldehyde promotes the reaction [ovalbumin-alum results in increased expression of NOS2 protein] (PMID 37105513)
- 3-(5'-hydroxymethyl-2'-furyl)-1-benzylindazole inhibits the reaction [Formaldehyde promotes the reaction [ovalbumin-alum results in increased expression of SLC2A1 mRNA]] (PMID 37105513)
- Formaldehyde promotes the reaction [ovalbumin-alum results in increased expression of SLC2A1 mRNA] (PMID 37105513)
- Particulate Matter promotes the reaction [ovalbumin-alum results in increased expression of SMAD3 protein modified form] (PMID 29540228)
- Particulate Matter promotes the reaction [ovalbumin-alum results in increased expression of STAT3 protein modified form] (PMID 29540228)
- Particulate Matter promotes the reaction [ovalbumin-alum results in increased expression of TLR2 protein] (PMID 29540228)
- Formaldehyde promotes the reaction [ovalbumin-alum results in increased secretion of TNF protein] (PMID 37105513)

Effects on cell and tissue processes:
- ovalbumin-alum results in increased acute inflammatory response to antigenic stimulus, in Nasopharynx (PMID 34624383)
- [ovalbumin-alum results in increased acute inflammatory response to antigenic stimulus] which results in increased susceptibility to Ovalbumin, in Nasopharynx (PMID 34624383)
- ovalbumin-alum results in increased basophil chemotaxis, in Lung, Basophils (PMID 29540228)
- geraniol inhibits the reaction [ovalbumin-alum results in increased histamine secretion involved in inflammatory response], in Serum (PMID 30254419)
- ovalbumin-alum results in increased histamine secretion involved in inflammatory response, in Serum (PMID 30254419)
- [ovalbumin-alum co-treated with Ovalbumin] results in increased negative regulation of T-helper 1 cell cytokine production, in CD4-Positive T-Lymphocytes (PMID 30481581)
- [[ovalbumin-alum co-treated with Ovalbumin] results in increased negative regulation of T-helper 1 cell cytokine production] which results in decreased expression of IFNG protein, in CD4-Positive T-Lymphocytes (PMID 30481581)
- ovalbumin-alum results in increased negative regulation of T-helper 1 cell cytokine production, in Spleen, Lymphocytes (PMID 27884791)
- Particulate Matter promotes the reaction [[ovalbumin-alum co-treated with Ovalbumin] results in increased negative regulation of T-helper 1 cell cytokine production], in CD4-Positive T-Lymphocytes (PMID 30481581)
- Particulate Matter promotes the reaction [[[ovalbumin-alum co-treated with Ovalbumin] results in increased negative regulation of T-helper 1 cell cytokine production] which results in decreased expression of IFNG protein], in CD4-Positive T-Lymphocytes (PMID 30481581)
- Plant Extracts inhibits the reaction [ovalbumin-alum results in increased negative regulation of T-helper 1 cell cytokine production], in Spleen, Lymphocytes (PMID 27884791)
- ovalbumin-alum results in increased positive regulation of cellular extravasation, in Lung, Leukocytes (PMID 29540228)
- ovalbumin-alum results in increased positive regulation of collagen biosynthetic process, in Lung (PMID 29540228)
- Particulate Matter promotes the reaction [ovalbumin-alum results in increased positive regulation of collagen biosynthetic process], in Lung (PMID 29540228)
- [ovalbumin-alum co-treated with Ovalbumin] results in increased positive regulation of eosinophil extravasation, in Serum (PMID 30481581)
- ovalbumin-alum results in increased positive regulation of eosinophil extravasation, in Lung (PMID 29724254)
- ovalbumin-alum results in increased positive regulation of eosinophil extravasation, in Lung, Eosinophils (PMID 29540228)
- Particulate Matter inhibits the reaction [ovalbumin-alum results in increased positive regulation of eosinophil extravasation], in Lung (PMID 29724254)
- Particulate Matter promotes the reaction [[ovalbumin-alum co-treated with Ovalbumin] results in increased positive regulation of eosinophil extravasation], in Nasal Mucosa (PMID 30481581)
- Particulate Matter promotes the reaction [ovalbumin-alum results in increased positive regulation of eosinophil extravasation], in Lung, Eosinophils (PMID 29540228)
- 2-(2-amino-3-methoxyphenyl)-4H-1-benzopyran-4-one inhibits the reaction [Particulate Matter promotes the reaction [[ovalbumin-alum co-treated with Ovalbumin] results in increased positive regulation of immunoglobulin production]], in Serum (PMID 30481581)
- Decitabine inhibits the reaction [Particulate Matter promotes the reaction [[ovalbumin-alum co-treated with Ovalbumin] results in increased positive regulation of immunoglobulin production]], in Serum (PMID 30481581)
- [ovalbumin-alum co-treated with Ovalbumin] results in increased positive regulation of immunoglobulin production, in Serum (PMID 30481581)
- Particulate Matter promotes the reaction [[ovalbumin-alum co-treated with Ovalbumin] results in increased positive regulation of immunoglobulin production], in Serum (PMID 30481581)
- ovalbumin-alum results in increased positive regulation of inflammatory response to antigenic stimulus, in Nasal Mucosa (PMID 30481581)
- ovalbumin-alum results in increased positive regulation of inflammatory response to antigenic stimulus, in Lung (PMID 30696844)
- [ovalbumin-alum results in increased positive regulation of inflammatory response to antigenic stimulus] which results in increased susceptibility to Ovalbumin, in Nasal Mucosa (PMID 30481581)
- [ovalbumin-alum results in increased positive regulation of inflammatory response to antigenic stimulus] which results in increased susceptibility to Ovalbumin, in Lung (PMID 30696844)
- [Particulate Matter results in increased positive regulation of inflammatory response to antigenic stimulus] results in increased susceptibility to [ovalbumin-alum co-treated with Ovalbumin], in Nasal Mucosa (PMID 30481581)
- [Particulate Matter results in increased positive regulation of inflammatory response to antigenic stimulus] which results in increased susceptibility to ovalbumin-alum, in Lung (PMID 29540228)
- ovalbumin-alum results in increased positive regulation of lymphocyte chemotaxis, in Lung (PMID 29724254)
- ovalbumin-alum results in increased positive regulation of lymphocyte chemotaxis, in Lung, Lymphocytes (PMID 29540228)
- ovalbumin-alum results in increased positive regulation of monocyte extravasation, in Lung, Monocytes (PMID 29540228)
- [ovalbumin-alum co-treated with Particulate Matter] results in increased positive regulation of mucus secretion, in Lung (PMID 29540228)
- IL17RA gene mutant form inhibits the reaction [Particulate Matter promotes the reaction [ovalbumin-alum results in increased positive regulation of neutrophil extravasation]], in Lung (PMID 29724254)
- ovalbumin-alum results in increased positive regulation of neutrophil extravasation, in Lung (PMID 29724254)
- ovalbumin-alum results in increased positive regulation of neutrophil extravasation, in Lung, Neutrophils (PMID 29540228)
- Particulate Matter promotes the reaction [ovalbumin-alum results in increased positive regulation of neutrophil extravasation], in Lung (PMID 29724254)
- Particulate Matter promotes the reaction [ovalbumin-alum results in increased positive regulation of neutrophil extravasation], in Lung, Neutrophils (PMID 29540228)
- ovalbumin-alum results in increased positive regulation of T-helper 17 type immune response, in Spleen, Lymphocytes (PMID 27884791)
- Plant Extracts inhibits the reaction [ovalbumin-alum results in increased positive regulation of T-helper 17 type immune response], in Spleen, Lymphocytes (PMID 27884791)
- Dexamethasone inhibits the reaction [ovalbumin-alum results in increased positive regulation of T-helper 2 cell cytokine production], in Spleen, Lymphocytes (PMID 27884791)
- [ovalbumin-alum co-treated with Ovalbumin] results in increased positive regulation of T-helper 2 cell cytokine production, in CD4-Positive T-Lymphocytes (PMID 30481581)
- [[ovalbumin-alum co-treated with Ovalbumin] results in increased positive regulation of T-helper 2 cell cytokine production] which results in increased expression of IL4 protein, in CD4-Positive T-Lymphocytes (PMID 30481581)
- ovalbumin-alum results in increased positive regulation of T-helper 2 cell cytokine production, in Spleen, Lymphocytes (PMID 27884791)
- Particulate Matter promotes the reaction [[ovalbumin-alum co-treated with Ovalbumin] results in increased positive regulation of T-helper 2 cell cytokine production], in CD4-Positive T-Lymphocytes (PMID 30481581)
- Particulate Matter promotes the reaction [[[ovalbumin-alum co-treated with Ovalbumin] results in increased positive regulation of T-helper 2 cell cytokine production] which results in increased expression of IL4 protein], in CD4-Positive T-Lymphocytes (PMID 30481581)
- [ovalbumin-alum co-treated with Diethylhexyl Phthalate] results in increased positive regulation of type 2 immune response, in Blood, Serum (PMID 36508822)
